MNXR116856: bromide peroxidase

Reaction: an organic molecule + H2O2 + bromide = an organobromine compound + 2 H2O
Not balanced or not checked.
Compounds:
- an organic molecule (MNXM159039; metacycM:RH-Group), H4*, charge 0, SMILES [H][*]([H])([H])[H]
- H2O2 (MNXM732620; chebi:16240), H2O2, charge 0, SMILES [H]OO[H]
- bromide (MNXM740736; chebi:15858), Br, charge -1, SMILES [Br-]
- an organobromine compound (named as in the source reaction)
- H2O (WATER; mnx:WATER), H2O, charge 0, SMILES [H]O[H]
EC numbers: 1.11.1.18 (bromide peroxidase)

The same reaction in each source database:
- MetaCyc RXN-11329: an organic molecule + hydrogen bromide + hydrogen peroxide => an organobromine compound + 2 H2O
